Relations of Homo sapiens SLC2A3 in Recon X, through Pathway Commons
Pathway Commons derived these pairs by rule from the database's reactions. Any PMIDs belong to those reactions, and may not test the pair.

SLC2A3 catalyses a step that follows the step catalysed by AKR1A1 [PMID 1701966, 2182619, 3103217, 3170580, 3399500, 3839598 and 13 more]; AKR1B1 [PMID 1701966, 2182619, 3103217, 3170580, 3399500, 3839598 and 13 more]; AMY1A [PMID 385176, 890964, 1701966, 2182619, 2656669, 3103217 and 26 more]; AMY1B [PMID 385176, 890964, 1701966, 2182619, 2656669, 3103217 and 26 more]; AMY1C [PMID 385176, 890964, 1701966, 2182619, 2656669, 3103217 and 26 more]; AMY2A [PMID 385176, 890964, 1701966, 2182619, 2656669, 3103217 and 26 more]; AMY2B [PMID 385176, 890964, 1701966, 2182619, 2656669, 3103217 and 26 more]; CYBRD1 [PMID 2656669, 3170580, 8504756, 9230074, 10421229, 11230685 and 3 more]; DBH [PMID 2656669, 3170580, 8504756, 9230074, 10421229, 12750891 and 1 more]; FASN [PMID 1701966, 2182619, 2656669, 3103217, 3109378, 3170580 and 24 more]; GANC [PMID 1701966, 2182619, 2656669, 3103217, 3170580, 3399500 and 25 more]; GBA1 [PMID 1701966, 2182619, 2656669, 3103217, 3170580, 3399500 and 24 more]; LCT [PMID 1701966, 1756912, 1918382, 2182619, 2656669, 3103217 and 53 more]; LYZL1 [PMID 385176, 890964, 1701966, 2182619, 2656669, 3103217 and 26 more]; MAN2C1 [PMID 1701966, 2182619, 3103217, 3399500, 3839598, 7926364 and 4 more]; MGAM [PMID 1560017, 1701966, 1756912, 1918382, 2182619, 2656669 and 50 more]; MOXD1 [PMID 2656669, 3170580, 8504756, 9230074, 10421229, 12750891 and 1 more]; PGGHG [PMID 1701966, 2182619, 2656669, 3103217, 3170580, 3399500 and 23 more]; PYGB [PMID 1701966, 2182619, 2656669, 3103217, 3170580, 3346228 and 24 more]; PYGL [PMID 1701966, 2182619, 2656669, 3103217, 3170580, 3346228 and 24 more]; PYGM [PMID 1701966, 2182619, 2656669, 3103217, 3170580, 3346228 and 24 more]; SI [PMID 807575, 1560017, 1701966, 1756912, 1918382, 2182619 and 55 more]; SLC2A1 [PMID 1701966, 2182619, 2656669, 3103217, 3170580, 3399500 and 24 more]; SLC3A1 [PMID 1701966, 2182619, 2656669, 3103217, 3170580, 3399500 and 23 more]; SLC3A2 [PMID 1701966, 2182619, 2656669, 3103217, 3170580, 3399500 and 23 more].
SLC2A3 catalyses a step that follows the step catalysed by SLC5A1 [PMID 1701966, 2182619, 2656669, 3103217, 3170580, 3399500 and 25 more]; SLC5A10 [PMID 1372904, 1415574, 1701966, 2182619, 2656669, 3103217 and 32 more]; SLC5A12 [PMID 1372904, 1415574, 1701966, 2182619, 2656669, 3103217 and 32 more]; SLC5A2 [PMID 1372904, 1415574, 1701966, 2182619, 2656669, 3103217 and 32 more]; SLC5A3 [PMID 1372904, 1415574, 1701966, 2182619, 2656669, 3103217 and 32 more]; SLC5A9 [PMID 1372904, 1415574, 1701966, 2182619, 2656669, 3103217 and 33 more]; SLC7A9 [PMID 1701966, 2182619, 2656669, 3103217, 3170580, 3399500 and 23 more]; TREH [PMID 1697585, 1701966, 1756912, 1918382, 2182619, 2656669 and 53 more].
SLC2A3 catalyses a step that precedes the step catalysed by AACS [PMID 1701966, 2182619, 3103217, 3399500, 3839598, 7061426 and 8 more]; ACO1 [PMID 1701966, 2182619, 2656669, 3103217, 3170580, 3399500 and 27 more]; ACO2 [PMID 1701966, 2182619, 2656669, 3103217, 3170580, 3399500 and 27 more]; ACSL1 [PMID 1701966, 2182619, 2656669, 3103217, 3170580, 3399500 and 27 more]; ACSL3 [PMID 1701966, 2182619, 2656669, 3103217, 3170580, 3399500 and 27 more]; ACSL4 [PMID 1701966, 2182619, 2656669, 3103217, 3170580, 3399500 and 27 more]; ACSL5 [PMID 1701966, 2182619, 2656669, 3103217, 3170580, 3399500 and 27 more]; AKR1A1 [PMID 1701966, 2182619, 2656669, 3103217, 3170580, 3399500 and 26 more]; AKR1B1 [PMID 1420136, 1701966, 1756912, 1918382, 2112546, 2182619 and 55 more]; AKR7A2 [PMID 1701966, 2182619, 2656669, 3103217, 3170580, 3399500 and 25 more]; AMY1A [PMID 385176, 890964, 1701966, 2182619, 2656669, 3103217 and 26 more]; AMY1B [PMID 385176, 890964, 1701966, 2182619, 2656669, 3103217 and 26 more]; AMY1C [PMID 385176, 890964, 1701966, 2182619, 2656669, 3103217 and 26 more]; AMY2A [PMID 385176, 890964, 1701966, 2182619, 2656669, 3103217 and 26 more]; AMY2B [PMID 385176, 890964, 1701966, 2182619, 2656669, 3103217 and 26 more]; FASN [PMID 1701966, 2182619, 2656669, 3103217, 3109378, 3170580 and 24 more]; GALK1 [PMID 1701966, 2182619, 3103217, 3170580, 3399500, 3839598 and 13 more]; GANC [PMID 3170580, 7018580, 8504756, 9230074, 10421229, 12370436 and 1 more]; GLRX [PMID 2656669, 3170580, 8504756, 9230074, 10421229, 11297543 and 2 more]; HK1 [PMID 1701966, 1756912, 1871135, 1918382, 2182619, 2656669 and 56 more]; HK2 [PMID 1701966, 1756912, 1871135, 1918382, 2182619, 2656669 and 54 more]; HK3 [PMID 1701966, 1756912, 1871135, 1918382, 2182619, 2656669 and 54 more]; HKDC1 [PMID 1701966, 1756912, 1871135, 1918382, 2182619, 2656669 and 54 more]; LYZL1 [PMID 385176, 890964, 1701966, 2182619, 2656669, 3103217 and 26 more]; MGAM [PMID 3143729, 3170580, 8504756, 9230074, 10421229, 12750891].
SLC2A3 catalyses a step that precedes the step catalysed by OTC [PMID 1701966, 2182619, 3103217, 3399500, 3839598, 7061426 and 8 more]; SLC27A2 [PMID 1701966, 2182619, 2656669, 3103217, 3170580, 3399500 and 27 more]; SLC2A1 [PMID 1701966, 1756912, 1918382, 2182619, 2656669, 3103217 and 48 more]; SLC5A1 [PMID 1701966, 2182619, 2656669, 3103217, 3170580, 3399500 and 25 more]; SLC5A10 [PMID 1372904, 1415574, 1701966, 2182619, 2656669, 3103217 and 32 more]; SLC5A12 [PMID 1372904, 1415574, 1701966, 2182619, 2656669, 3103217 and 32 more]; SLC5A2 [PMID 1372904, 1415574, 1701966, 2182619, 2656669, 3103217 and 32 more]; SLC5A3 [PMID 1372904, 1415574, 1701966, 2182619, 2656669, 3103217 and 32 more]; SLC5A9 [PMID 1372904, 1415574, 1701966, 2182619, 2656669, 3103217 and 33 more].
SLC2A3 controls transport of the chemical D-galactopyranose [PMID 1701966, 2182619, 3103217, 3170580, 3399500, 3839598 and 12 more]; D-glucopyranose [PMID 1701966, 2182619, 2656669, 3103217, 3170580, 3399500 and 23 more]; D-mannose [PMID 1701966, 2182619, 3103217, 3399500, 3839598, 7926364 and 4 more]; aldehydo-D-xylose [PMID 3170580, 8504756, 9230074, 10421229, 12750891]; dehydroascorbide(1-) [PMID 2656669, 3170580, 8504756, 9230074, 10421229, 12750891 and 1 more]; maltose [PMID 3170580, 8504756, 9230074, 10421229, 12750891].